Mec1/Rad53 pathway senses ongoing DNA replication to inhibit mitotic entry
A comprehensive, mechanistically detailed, and executable model of the cell division cycle in Saccharomyces cerevisiae. Ulrike Münzner, et al. Nat Commun. 2019;10:1308. PMC6428898, F3

The Mec1/Rad53 pathway senses ongoing DNA replication to inhibit mitotic entry. Ongoing DNA replication leads to exposed ssDNA and ssDNA/dsDNA junctions at the replication forks, which are sensed by the Mec1/Rad53 pathway, activating dNTP synthesis, stabilising S-phase gene expression through inhibition of Nrm1, and preventing mitotic entry through inhibition of Ndd1 and stabilisation of Swe1. The presence of ssDNA and ssDNA/dsDNA junctions allows the assembly of the ssDNA-RPA-Lcd1-Mec1 (right) and DNA-RFC-Ctf18-Pol2-Mrc1 (left) complexes, respectively. The complexes are defined through (nested) Boolean AND gates of six and four bonds, respectively. The two complexes are thought to bring active Mec1 in proximity of Mrc1, promoting their interaction and phosphorylation of Mrc1, leading to the recruitment, phosphorylation and activation of Rad53. Active Rad53 supports DNA synthesis (through Dun1 and Sml1 mediated derepression of Rnr1) and S-phase transcription (through inhibition of Nrm1, an inhibitor of the MBF transcription factor), and prevents mitotic entry (through inhibition of Ndd1, which is needed for CLB1/2 transcription). In parallel, Mec1 prevents mitotic entry through stabilisation of Swe1, a Cdk1-Clb1/2 inhibitor. The regulatory graph is a bipartite representation where elemental reactions (red) produce or consume elemental states (blue), and elemental states influence elemental reactions through contingencies. Complex contingencies are collected in Boolean nodes (AND/OR/NOT; light grey), and input/output nodes (dark grey) define the interface between the model and its surroundings—and between the MRN and CGM parts. The figure has been simplified by omitting domain and residue names in the reaction node strings

Text mining of the figure suggests these Homo sapiens genes: MRC1, SOST, RET, PPIE, DBF4, SAMD9L, AFA1, SM1, PPL, PNMT
